ModelSEED biochemistry: EC 2.7.1 (part 6 of 6)

694 reactions.

ADP + D-Glucose <=> AMP + H+ + D-glucose-6-phosphate
  ADP:D-glucose 6-phosphotransferase, rxn04042; EC 2.7.1.147; dG'0 -3.4 +/- 1.5 kcal/mol (dGPredictor); KEGG R05804; MetaCyc RXN-17001; BiGG GK_adp; Rhea 11460, 11461, 11462, 11463; also called ADP-specific glucokinase
ADP + alpha-D-Glucose <=> AMP + H+ + alpha-D-Glucose 6-phosphate
  ADP:D-glucose 6-phosphotransferase, rxn15953; EC 2.7.1.147; dG'0 -3.4 +/- 1.5 kcal/mol (dGPredictor); KEGG R09085
ADP + beta-D-Glucose <=> AMP + H+ + beta-D-Glucose 6-phosphate
  ADP:D-glucose 6-phosphotransferase, rxn15954; EC 2.7.1.147; dG'0 -3.4 +/- 1.5 kcal/mol (dGPredictor); KEGG R09086; MetaCyc R301-RXN; also called ADP-dependent glucokinase; ADP-specific glucokinase
ADP + GLUM <=> AMP + H+ + D-Glucosamine phosphate
  ADP-dependent N-acetyl-D-glucosamine kinase, rxn22988; EC 2.7.1.147; MetaCyc RXN-12545; Rhea 62084, 62085, 62086, 62087
ATP + 4--cytidine5-diphospho-2-C-methyl-D-erythritol <=> ADP + H+ + 2-phospho-4--cytidine5-diphospho-2-C-methyl-D-erythritol
  ATP:4-(Cytidine 5'-diphospho)-2-C-methyl-D-erythritol 2-phosphotransferase, rxn03908; EC 2.7.1.148; KEGG R05634; MetaCyc 2.7.1.148-RXN; BiGG CDPMEK; Rhea 18437, 18438, 18439, 18440; also called 2-phosphotransferase; 4-(cytidine 5'-diphospho)-2-C-methyl-D-erythritol kinase; 4--cytidine5-diphospho-2-C-methyl-D-erythritolkinase; 4-diphosphocytidyl-2-C-methyl-D-erythritol kinase
ATP + 4--cytidine5-diphospho-2-C-methyl-D-erythritol <=> ADP + H+ + 2-phospho-4--cytidine5-diphospho-2-C-methyl-D-erythritol
  CDP-ME kinase, rxn27525; EC 2.7.1.148; KEGG R05634; MetaCyc 2.7.1.148-RXN; BiGG CDPMEK; Rhea 18437, 18438, 18439, 18440; also called 2-phosphotransferase; 4-(cytidine 5'-diphospho)-2-C-methyl-D-erythritol kinase; 4--cytidine5-diphospho-2-C-methyl-D-erythritolkinase; 4-diphosphocytidyl-2-C-methyl-D-erythritol kinase; obsolete duplicate of rxn03908
ATP + 4-(Cytidine 5-diphosphate)-2-C-methyl-D-Erythritol <=> ADP + 2-Phospho-4-(Cytidine-5-diphosphate)-2-C-methyl-D-erythritol
  4-Diphosphocytidyl-2-C-methylerythritol kinase, rxn34019; EC 2.7.1.148; not balanced as written (CPDFORMERROR)
ATP + 1-Phosphatidyl-1D-myo-inositol 5-phosphate <=> ADP + H+ + Phosphatidylinositol-4,5-bisphosphate
  ATP:1-phosphatidyl-1D-myo-inositol-5-phosphate 4-phosphotransferase, rxn06977; EC 2.7.1.149; KEGG R05803; Rhea 12280, 12281, 12282, 12283
ATP + 1-PHOSPHATIDYL-1D-MYO-INOSITOL-5-PHOSPHA <=> ADP + H+ + PHOSPHATIDYL-MYO-INOSITOL-45-BISPHOSPHA
  ATP:1-phosphatidyl-1D-myo-inositol-5-phosphate 4-phosphotransferase, rxn17666; EC 2.7.1.149; MetaCyc 2.7.1.149-RXN; also called 1-phosphatidylinositol-5-phosphate 4-kinase; type II PIP kinase
ATP + 1-PHOSPHATIDYL-1D-MYO-INOSITOL-5-PHOSPHA <=> ADP + H+ + PHOSPHATIDYL-MYO-INOSITOL-45-BISPHOSPHA
  ATP:1-phosphatidyl-1D-myo-inositol-5-phosphate 4-phosphotransferase, rxn17667; EC 2.7.1.149; MetaCyc 2.7.1.149-RXN; also called 1-phosphatidylinositol-5-phosphate 4-kinase; type II PIP kinase; obsolete duplicate of rxn17666
ATP + CPD-177 <=> ADP + H+ + 1-PHOSPHATIDYL-1D-MYO-INOSITOL-34-BISPH
  RXN-10957.c, rxn21258; EC 2.7.1.149; MetaCyc RXN-10957
ATP + CPD-177 <=> ADP + H+ + 1-PHOSPHATIDYL-1D-MYO-INOSITOL-34-BISPH
  RXN-10957.e, rxn21259; EC 2.7.1.149; MetaCyc RXN-10957; obsolete duplicate of rxn21258
ATP + 1-Phosphatidyl-1D-myo-inositol 3-phosphate <=> ADP + H+ + 1-Phosphatidyl-1D-myo-inositol 3,5-bisphosphate
  ATP:1-phosphatidyl-1D-myo-inositol-3-phosphate 5-phosphotransferase, rxn06976; EC 2.7.1.150; KEGG R05802; BiGG FAB1; Rhea 13609, 13610, 13611, 13612; also called 1-phosphatidylinositol-3-phosphate 5-kinase FAB1
ATP + CPD-177 <=> ADP + H+ + 1-PHOSPHATIDYL-1D-MYO-INOSITOL-35-BISPH
  phosphatidylinositol 3-phosphate 5-kinase, rxn17668; EC 2.7.1.150; MetaCyc 2.7.1.150-RXN; also called 1-phosphatidylinositol-3-phosphate 5-kinase; ATP:1-phosphatidyl-1D-myo-inositol-3-phosphate 5-phosphotransferase; type III PIP kinase
ATP + Ins(1,4,5)P3 <=> ADP + H+ + Inositol 1,4,5,6-tetrakisphosphate
  ATP:1D-myo-inositol-1,4,5-trisphosphate 6-phosphotransferase, rxn04040; EC 2.7.1.151; dG'0 -5.7 +/- 0.4 kcal/mol (eQuilibrator); KEGG R05800; MetaCyc 2.7.1.151-RXN; BiGG MI145P6Kn; Rhea 17717, 17718, 17719, 17720; also called ArgRIII; AtIpk2alpha; AtIpk2beta; IP3/IP4 6-/3-kinase
ATP + Inositol 1,4,5,6-tetrakisphosphate <=> ADP + H+ + Inositol 1,3,4,5,6-pentakisphosphate
  ATP:1D-myo-inositol-1,4,5-trisphosphate 6-phosphotransferase, rxn04041; EC 2.7.1.151; dG'0 -7.3 +/- 0.4 kcal/mol (eQuilibrator); KEGG R05801; MetaCyc RXN-7162; BiGG MI1456PKn; Rhea 11856, 11857, 11858, 11859; also called ArgRIII; AtIpk2alpha; AtIpk2beta; IP3/IP4 6-/3-kinase
ATP + Inositol 1,3,4,5-tetrakisphosphate <=> ADP + H+ + Inositol 1,3,4,5,6-pentakisphosphate
  inositol-1,3,4,5-triphosphate 6-kinase, nucleus, rxn13344; EC 2.7.1.151; dG'0 -7.3 +/- 0.4 kcal/mol (eQuilibrator); MetaCyc RXN-7184; BiGG MI1345PKn; also called inositol-1,3,4,5-triphosphate 6-kinase
ATP + D-myo-Inositol 4,5-bisphosphate <=> ADP + H+ + Ins(1,4,5)P3
  RXN-10948.c, rxn21251; EC 2.7.1.151; dG'0 -4.2 +/- 0.4 kcal/mol (eQuilibrator); MetaCyc RXN-10948
2 ATP + Ins(1,4,5)P3 <=> 2 ADP + 2 H+ + Inositol 1,3,4,5,6-pentakisphosphate
  inositol-polyphosphate multikinase, rxn23463; EC 2.7.1.151; KEGG R10065; MetaCyc RXN-13197; Rhea 32359, 32360, 32361, 32362; also called ATP:1D-myo-inositol-1,4,5-trisphosphate 3,6-phosphotransferase
ATP + Inositol 1,4,5,6-tetrakisphosphate <=> ADP + H+ + Inositol 1,3,4,5,6-pentakisphosphate
  IP3/IP4 6-/3-kinase, rxn24251; EC 2.7.1.151; dG'0 -7.3 +/- 0.4 kcal/mol (eQuilibrator); KEGG R05801; MetaCyc RXN-7162; BiGG MI1456PKn; Rhea 11856, 11857, 11858, 11859; also called ATP:1D-myo-inositol-1,4,5-trisphosphate 6-phosphotransferase; ArgRIII; AtIpk2alpha; AtIpk2beta; obsolete duplicate of rxn04041
ATP + Inositol 1,3,4,5-tetrakisphosphate <=> ADP + H+ + Inositol 1,3,4,5,6-pentakisphosphate
  RXN-7184.c, rxn24253; EC 2.7.1.151; dG'0 -7.3 +/- 0.4 kcal/mol (eQuilibrator); MetaCyc RXN-7184; BiGG MI1345PKn; also called inositol-1,3,4,5-triphosphate 6-kinase; obsolete duplicate of rxn13344
ATP + Ins(1,4,5)P3 <=> ADP + H+ + Inositol 1,4,5,6-tetrakisphosphate
  inositol-1,4,5-triphosphate 6-kinase, nucleus, rxn30409; EC 2.7.1.151; dG'0 -5.7 +/- 0.4 kcal/mol (eQuilibrator); KEGG R05800; MetaCyc 2.7.1.151-RXN; BiGG MI145P6Kn; Rhea 17717, 17718, 17719, 17720; also called ATP:1D-myo-inositol-1,4,5-trisphosphate 6-phosphotransferase; ArgRIII; AtIpk2alpha; AtIpk2beta; obsolete duplicate of rxn04040
ATP + Phosphatidylinositol-4,5-bisphosphate <=> ADP + H+ + Phosphatidylinositol-3,4,5-trisphosphate
  ATP:1-phosphatidyl-1D-myo-inositol-4,5-bisphosphate 3-phosphotransferase, rxn06721; EC 2.7.1.153; KEGG R04545; Rhea 21292, 21293, 21294, 21295; also called 3-phosphotransferase; ATP:1-phosphatidyl-1D-myo-inositol-4,5-bisphosphate
ATP + PHOSPHATIDYL-MYO-INOSITOL-45-BISPHOSPHA <=> ADP + H+ + PHOSPHATIDYLINOSITOL-345-TRIPHOSPHATE
  phosphatidylinositol-4,5-bisphosphate 3-kinase, rxn17670; EC 2.7.1.153; MetaCyc 2.7.1.153-RXN; also called ATP:1-phosphatidyl-1D-myo-inositol-4,5-bisphosphate 3-phosphotransferase; type I phosphoinositide 3-kinase
ATP + Phosphatidylinositol-4,5-bisphosphate <=> ADP + H+ + Phosphatidylinositol-3,4,5-trisphosphate
  ATP:1-phosphatidyl-1D-myo-inositol-4,5-bisphosphate, rxn33105; EC 2.7.1.153; KEGG R04545; Rhea 21292, 21293, 21294, 21295; also called 3-phosphotransferase; ATP:1-phosphatidyl-1D-myo-inositol-4,5-bisphosphate 3-phosphotransferase; obsolete duplicate of rxn06721, rxn33106
ATP + Phosphatidylinositol-4,5-bisphosphate <=> ADP + H+ + Phosphatidylinositol-3,4,5-trisphosphate
  ATP:1-phosphatidyl-1D-myo-inositol-4,5-bisphosphate, rxn33106; EC 2.7.1.153; KEGG R04545; Rhea 21292, 21293, 21294, 21295; also called 3-phosphotransferase; ATP:1-phosphatidyl-1D-myo-inositol-4,5-bisphosphate 3-phosphotransferase; obsolete duplicate of rxn06721, rxn33105
ATP + Phosphatidylinositol 4-phosphate <=> ADP + H+ + 1-Phosphatidyl-1D-myo-inositol 3,4-bisphosphate
  ATP:1-phosphatidyl-1D-myo-inositol-4-phosphate 3-phosphotransferase, rxn06972; EC 2.7.1.154; KEGG R05795; Rhea 18373, 18374, 18375, 18376
ATP + CPD-1108 <=> ADP + H+ + 1-PHOSPHATIDYL-1D-MYO-INOSITOL-34-BISPH
  C2-domain-containing phosphoinositide 3-kinase, rxn17671; EC 2.7.1.154; MetaCyc 2.7.1.154-RXN; also called ATP:1-phosphatidyl-1D-myo-inositol-4-phosphate 3-phosphotransferase; phosphatidylinositol-4-phosphate 3-kinase; phosphoinositide 3-kinase; type II phosphoinositide 3-kinase
ATP + Adenosyl cobinamide <=> ADP + H+ + Adenosyl cobinamide phosphate
  R05221, rxn03536; EC 2.7.1.156; KEGG R05221; MetaCyc COBINAMIDEKIN-RXN; BiGG ADCOBAK, ADOCBIK; Rhea 15769, 15770, 15771, 15772; also called Adenosyl cobinamide kinase
GTP + Adenosyl cobinamide <=> GDP + H+ + Adenosyl cobinamide phosphate
  R06558, rxn04413; EC 2.7.1.156; KEGG R06558; MetaCyc RXN-14063; Rhea 15765, 15766, 15767, 15768
Adenosyl cobinamide + Purine-Triphosphates <=> H+ + Adenosyl cobinamide phosphate + Purine-Diphosphates
  adenosylcobinamide kinase/adenosylcobinamide-phosphate guanylyltransferase, rxn17672; EC 2.7.1.156; MetaCyc 2.7.1.156-RXN; also called AdoCbi kinase/AdoCbi-phosphate guanylyltransferase; CobU; RTP:adenosylcobinamide phosphotransferase; adenosylcobinamide kinase
ATP + H+ + N-Acetyl-D-chondrosamine <=> ADP + N-Acetyl-alpha-D-galactosamine 1-phosphate
  ATP:N-acetyl-D-galactosamine 1-phosphotransferase, rxn14056; EC 2.7.1.157, 2.7.1.162; KEGG R08967; MetaCyc 2.7.1.157-RXN; also called GALK2; GK2; GalNAc kinase; N-acetylgalactosamine (GalNAc)-1-phosphate kinase
ATP + N-Acetyl-beta-D-galactosamine <=> ADP + H+ + N-Acetyl-D-galactosamine 1-phosphate
  ATP:N-acetyl-D-galactosamine 1-phosphotransferase, rxn15881; EC 2.7.1.157; dG'0 -1.1 +/- 0.4 kcal/mol (eQuilibrator); KEGG R08967
ATP + N-acetyl-D-galactosamine <=> ADP + H+ + N-Acetyl-D-galactosamine 1-phosphate
  unnamed reaction, rxn46837; EC 2.7.1.157; dG'0 -1.1 +/- 0.4 kcal/mol (eQuilibrator); MetaCyc 2.7.1.157-RXN
ATP + Inositol 1,3,4,5,6-pentakisphosphate => ADP + H+ + Phytate
  ATP:1D-myo-inositol 1,3,4,5,6-pentakisphosphate 2-phosphotransferase, rxn03519; EC 2.7.1.158; dG'0 -8.8 +/- 0.4 kcal/mol (eQuilibrator); KEGG R05202; MetaCyc RXN-7163; BiGG MI13456PKn; Rhea 20313, 20314, 20315, 20316; also called Gsl1p; IP5 2-kinase; Ins(1,3,4,5,6)P5 2-kinase; Ipk1p
ATP + Inositol 1,3,4,5,6-pentakisphosphate => ADP + H+ + Phytate
  inositol-1,3,4,5,6-pentakisphosphate 2-kinase, nuclear, rxn30408; EC 2.7.1.158; dG'0 -8.8 +/- 0.4 kcal/mol (eQuilibrator); KEGG R05202; MetaCyc RXN-7163; BiGG MI13456PKn; Rhea 20313, 20314, 20315, 20316; also called ATP:1D-myo-inositol 1,3,4,5,6-pentakisphosphate 2-phosphotransferase; Gsl1p; IP5 2-kinase; Ins(1,3,4,5,6)P5 2-kinase; obsolete duplicate of rxn03519
ATP + Inositol 1,3,4-trisphosphate <=> ADP + H+ + Inositol 1,3,4,6-tetrakisphosphate
  ATP:1D-myo-inositol-1,3,4-trisphosphate 6-phosphotransferase, rxn02457; EC 2.7.1.159; dG'0 -5.7 +/- 0.4 kcal/mol (eQuilibrator); KEGG R03429; MetaCyc 2.7.1.133-RXN; Rhea 20940, 20941, 20942, 20943; also called ATP:1D-myo-inositol 1,3,4-trisphosphate 5-phosphotransferase; Ins(1,3,4)P3 5/6-kinase; inositol trisphosphate 5/6-kinase; inositol-1,3,4-trisphosphate 5/6-kinase
NAD + 2-phospho-ligated-tRNA <=> H2O + Nicotinamide + ADP-ribose 1'',2''-phosphate + tRNAs
  2'-phospho-[ligated tRNA]:NAD+ phosphotransferase, rxn17673; EC 2.7.1.160; MetaCyc 2.7.1.160-RXN; also called 2'-phospho-tRNA:NAD+ phosphotransferase; 2'-phosphotransferase; Tpt1; Tpt1p; not balanced as written (MI:C:18/H:23/N:11/O:6/R:-3|CI:1)
NAD + 2-phospho-ligated-tRNA <=> Nicotinamide + ADP-ribose 1'',2''-phosphate + CPD0-2350
  unnamed reaction, rxn45091; EC 2.7.1.160; MetaCyc 2.7.1.160-RXN
CTP + Riboflavin <=> FMN + H+ + CDP
  CTP:riboflavin 5'-phosphotransferase, rxn14039; EC 2.7.1.161; KEGG R08574; MetaCyc RXN-9296; Rhea 25021, 25022, 25023, 25024; also called CTP-dependent riboflavin kinase; Methanocaldococcus jannaschii Mj0056; Mj0056
ATP + N-Acetyl-D-glucosamine <=> ADP + H+ + N-Acetyl-D-glucosamine1-phosphate
  ATP:N-acetyl-D-glucosamine 1-phosphotransferase, rxn13990; EC 2.7.1.162; dG'0 -0.8 +/- 0.7 kcal/mol (eQuilibrator); KEGG R08968
ATP + N-Acetyl-D-hexosamine <=> ADP + H+ + N-Acetyl-alpha-D-hexosamine 1-phosphate
  ATP:N-acetyl-D-hexosamine 1-phosphotransferase, rxn14093; EC 2.7.1.162; dG'0 -1.1 +/- 0.4 kcal/mol (eQuilibrator); KEGG R08962; Rhea 25428, 25429, 25430, 25431
ATP + N-Acetyl-D-hexosamine <=> ADP + H+ + N-Acetyl-alpha-D-glucosamine 1-phosphate
  ATP:N-acetyl-D-hexosamine 1-phosphotransferase, rxn15880; EC 2.7.1.162; dG'0 -1.1 +/- 0.4 kcal/mol (eQuilibrator); KEGG R08962
ATP + N-Acetyl-beta-D-glucosamine <=> ADP + H+ + N-Acetyl-alpha-D-glucosamine 1-phosphate
  ATP:N-acetyl-D-glucosamine 1-phosphotransferase, rxn15882; EC 2.7.1.162; dG'0 -1.1 +/- 0.4 kcal/mol (eQuilibrator); KEGG R08968
ATP + N-acetyl-D-hexosamines <=> ADP + H+ + N-acetyl-a-D-hexosamine-1-phosphates
  LnpB, rxn25488; EC 2.7.1.162; dG'0 -1.1 +/- 0.4 kcal/mol (eQuilibrator); MetaCyc RXN-9297; also called ATP:N-acetyl-D-hexosamine 1-phosphotransferase; N-acetylgalactosamine/N-acetylglucosamine 1-kinase; N-acetylhexosamine 1-kinase; NahK
ATP + Hygromycin B <=> ADP + H+ + 4-O-Phosphohygromycin B
  ATP:hygromycin-B 4-O-phosphotransferase, rxn16577; EC 2.7.1.163; dG'0 1.0 +/- 0.4 kcal/mol (eQuilibrator); KEGG R09729
ATP + Hygromycin B <=> ADP + H+ + 4-O-phosphohygromycin
  hygromycin B 4-O-kinase, rxn20817; EC 2.7.1.163; dG'0 1.0 +/- 0.4 kcal/mol (eQuilibrator); MetaCyc RXN-10030; also called ATP:hygromycin-B 4-O-phosphotransferase; hygromycin-B kinase (ambiguous)
ATP + L-Seryl-tRNA(Sec) <=> ADP + H+ + O-Phosphoseryl-tRNA(Sec)
  L-seryl-tRNA(Sec) kinase, rxn11751; EC 2.7.1.164; KEGG R08223
ATP + L-seryl-SEC-tRNAs <=> ADP + O-phospho-L-seryl-tRNASecs
  PSTK, rxn20823; EC 2.7.1.164; MetaCyc RXN-10038; also called ATP:L-seryl-tRNASec O-phosphotransferase; O-phosphoseryl-tRNASec kinase; phosphoseryl-tRNASec kinase; phosphoseryl-tRNA[Ser]Sec kinase
ATP + KDO-lipid IV(A) <=> ADP + H+ + 4-O-Phospho-alpha-Kdo-(2->6)-lipid IVA
  ATP:(KDO)-lipid IVA 3-deoxy-alpha-D-manno-oct-2-ulopyranose 4-phosphotransferase, rxn16609; EC 2.7.1.166; dG'0 -4.9 +/- 0.4 kcal/mol (eQuilibrator); KEGG R09767; MetaCyc RXN-11328; Rhea 28506, 28507, 28508, 28509; also called 3-deoxy-D-manno-octulosonic acid kinase; Kdo kinase; kdkA (gene name)
ATP + KDO-lipid IV(A) <=> ADP + H+ + 4-O-Phospho-alpha-Kdo-(2->6)-lipid IVA
  ATP:(KDO)-lipid IVA 3-deoxy-alpha-D-manno-oct-2-ulopyranose 4-phosphotransferase, rxn21639; EC 2.7.1.166; dG'0 -4.9 +/- 0.4 kcal/mol (eQuilibrator); KEGG R09767; MetaCyc RXN-11328; Rhea 28506, 28507, 28508, 28509; also called 3-deoxy-D-manno-octulosonic acid kinase; Kdo kinase; kdkA (gene name); obsolete duplicate of rxn16609
ATP + alpha-Kdo8N-(2->6)-lipid IVA <=> ADP + H+ + 4-O-phospho-alpha-Kdo8N-(2->6)-lipid IVA
  unnamed reaction, rxn47134; EC 2.7.1.166; dG'0 -4.3 +/- 0.4 kcal/mol (eQuilibrator); MetaCyc RXN-16750
ATP + D-Glycero-D-manno-heptose7-phosphate <=> ADP + H+ + D-Glycero-D-manno-heptose1-7-bisphosphate
  ATP:D-glycero-beta-D-manno-heptose 7-phosphate 1-phosphotransferase, rxn03918; EC 2.7.1.167; dG'0 -2.6 +/- 0.4 kcal/mol (eQuilibrator); KEGG R05646; BiGG GMHEPK; Rhea 27473, 27474, 27475, 27476; also called D-glycero-D-manno-heptose 7-phosphate kinase; D-glycero-D-manno-heptose7-phosphatekinase
ATP + D-Glycero-D-manno-heptose7-phosphate <=> ADP + H+ + D-Glycero-D-manno-heptose1-7-bisphosphate
  D-glycero-D-manno-heptose 7-phosphate kinase, rxn13931; EC 2.7.1.167; dG'0 -2.6 +/- 0.4 kcal/mol (eQuilibrator); KEGG R05646; BiGG GMHEPK; Rhea 27473, 27474, 27475, 27476; also called ATP:D-glycero-beta-D-manno-heptose 7-phosphate 1-phosphotransferase; D-glycero-D-manno-heptose7-phosphatekinase; obsolete duplicate of rxn03918, rxn13941
ATP + D-Glycero-D-manno-heptose7-phosphate <=> ADP + H+ + D-Glycero-D-manno-heptose1-7-bisphosphate
  D-glycero-D-manno-heptose 7-phosphate kinase, rxn13941; EC 2.7.1.167; dG'0 -2.6 +/- 0.4 kcal/mol (eQuilibrator); KEGG R05646; BiGG GMHEPK; Rhea 27473, 27474, 27475, 27476; also called ATP:D-glycero-beta-D-manno-heptose 7-phosphate 1-phosphotransferase; D-glycero-D-manno-heptose7-phosphatekinase; obsolete duplicate of rxn03918, rxn13931
ATP + D-ALPHABETA-D-HEPTOSE-7-PHOSPHATE <=> ADP + H+ + D-Glycero-D-manno-heptose1-7-bisphosphate
  D-beta-D-heptose 7-phosphotransferase, rxn26080; EC 2.7.1.167; dG'0 -2.6 +/- 0.4 kcal/mol (eQuilibrator); MetaCyc RXN0-4341; also called ATP:D-glycero-beta-D-manno-heptose 7-phosphate 1-phosphotransferase; D-beta-D-heptose 7-phosphate kinase/D-beta-D-heptose 1-phosphate adenylyltransferase; D-beta-D-heptose-7-phosphate kinase; D-glycero-beta-D-manno-heptose-7-phosphate kinase
ATP + D-glycero-alpha-D-manno-Heptose 7-phosphate <=> ADP + H+ + D-glycero-alpha-D-manno-Heptose 1,7-bisphosphate
  ATP:D-glycero-alpha-D-manno-heptose 7-phosphate 1-phosphotransferase, rxn16612; EC 2.7.1.168; dG'0 -2.6 +/- 0.4 kcal/mol (eQuilibrator); KEGG R09770; MetaCyc RXN-11364; Rhea 27570, 27571, 27572, 27573; also called D-alpha-D-heptose-7-phosphate kinase; D-glycero-alpha-D-manno-heptose-7-phosphate kinase; hdda (gene name)
ATP + D-ALPHABETA-D-HEPTOSE-7-PHOSPHATE <=> ADP + H+ + D-glycero-alpha-D-manno-Heptose 1,7-bisphosphate
  unnamed reaction, rxn42946; EC 2.7.1.168; dG'0 -2.6 +/- 0.4 kcal/mol (eQuilibrator); MetaCyc RXN-11364
ATP + Pantoate <=> ADP + H+ + (R)-4-Phosphopantoate
  ATP:(R)-pantoate 4-phosphotransferase, rxn16217; EC 2.7.1.169; dG'0 -4.6 +/- 0.7 kcal/mol (eQuilibrator); KEGG R09378; MetaCyc RXN-11782; Rhea 28246, 28247, 28248, 28249; also called PoK; TK2141 protein; pantoate kinase
H2O + ATP + 1,6-Anhydro-N-acetyl-beta-muramate <=> ADP + H+ + N-Acetyl-beta-muramate 6-phosphate
  ATP:1,6-anhydro-N-acetylmuramate 6-phosphotransferase, rxn16484; EC 2.7.1.170; KEGG R09640; MetaCyc RXN0-4621; also called ATP:1,6-anhydro-N-acetyl-beta-muramate 6-phosphotransferase; AnmK; anhMurNAc kinase; anhydro-N-acetylmuramic acid kinase
ATP + Protein-fructosamines <=> ADP + H+ + Protein-phospho-fructosamines
  protein-fructosamine 3-kinase, rxn22307; EC 2.7.1.171; MetaCyc RXN-12005; also called ATP:[protein]-N6-D-fructosyl-L-lysine 3-phosphotransferase; FN3K; fructosamine 3-kinase
ATP + Protein-ribulosamines <=> ADP + H+ + Protein-phospho-ribulosamines
  ribulosamine 3-kinase, rxn22305; EC 2.7.1.172; MetaCyc RXN-12003; also called ATP:[protein]-N6-D-ribulosyl-L-lysine 3-phosphotransferase; FN3K-RP; FN3K-related protein; Fn3KRP
ADP + H+ + Nicotinate ribonucleotide <=> ATP + Nicotinate D-ribonucleoside
  ATP:beta-D-ribosylnicotinate 5-phosphotransferase, rxn02401; EC 2.7.1.173, 2.7.1.22; dG'0 3.8 +/- 1.5 kcal/mol (dGPredictor); KEGG R03347; MetaCyc RXN-8443; Rhea 25568, 25569, 25570, 25571; also called nicotinate riboside kinase; nicotinic acid riboside kinase
CTP + 1,2-Diacyl-sn-glycerol <=> H+ + CDP + 1,2-diacyl-sn-glycerol 3-phosphate
  CTP:1,2-diacyl-sn-glycerol 3-phosphotransferase, rxn16789; EC 2.7.1.174; KEGG R09944
CTP + 1,2-Diacyl-sn-glycerol <=> H+ + CDP + L-PHOSPHATIDATE
  diacylglycerol kinase (CTP dependent), rxn23276; EC 2.7.1.174; MetaCyc RXN-12959
ATP + Maltose <=> ADP + H+ + alpha-Maltose 1-phosphate
  ATP:alpha-maltose 1-phosphotransferase, rxn16790; EC 2.7.1.175; dG'0 -2.4 +/- 1.5 kcal/mol (dGPredictor); KEGG R09945; Rhea 31915, 31916, 31917, 31918
ATP + alpha-Maltose <=> ADP + H+ + alpha-Maltose 1-phosphate
  ATP:alpha-maltose 1-phosphotransferase, rxn16791; EC 2.7.1.175; dG'0 -1.1 +/- 0.4 kcal/mol (eQuilibrator); KEGG R09945; MetaCyc RXN-12960; also called maltokinase
ATP + Maltose <=> ADP + H+ + alpha-Maltose 1-phosphate
  ATP:alpha-maltose 1-phosphotransferase, rxn16792; EC 2.7.1.175; dG'0 -2.4 +/- 1.5 kcal/mol (dGPredictor); KEGG R09945; Rhea 31915, 31916, 31917, 31918; obsolete duplicate of rxn16790
ATP + UDP-N-acetylglucosamine <=> ADP + H+ + UDP-N-acetyl-D-glucosamine 3'-phosphate
  ATP:UDP-N-acetyl-D-glucosamine 3'-phosphotransferase, rxn16793; EC 2.7.1.176; dG'0 -1.5 +/- 0.7 kcal/mol (eQuilibrator); KEGG R09946; MetaCyc RXN-12979; Rhea 32671, 32672, 32673, 32674; also called UDP-N-acetylglucosamine kinase
ATP + 2-keto-3-deoxygluconate <=> ADP + H+ + 2-Keto-3-deoxy-6-phosphogluconate
  ATP:2-dehydro-3-deoxy-D-gluconate 6-phosphotransferase, rxn01123; EC 2.7.1.178, 2.7.1.45; dG'0 -3.6 +/- 1.5 kcal/mol (dGPredictor); KEGG R01541; MetaCyc DEOXYGLUCONOKIN-RXN; BiGG DDGLK; Rhea 14797, 14798, 14799, 14800; also called 2-dehydro-3-deoxygluconokinase; 2-keto-3-deoxy-D-gluconic acid kinase; 2-keto-3-deoxygluconate kinase; 2-keto-3-deoxygluconokinase
ATP + 2-Dehydro-3-deoxy-D-galactonate <=> ADP + H+ + 2-Dehydro-3-deoxy-D-galactonate 6-phosphate
  ATP:2-dehydro-3-deoxy-galactonokinase, rxn02429; EC 2.7.1.178, 2.7.1.58; dG'0 -3.6 +/- 1.5 kcal/mol (dGPredictor); KEGG R03387; MetaCyc DEHYDDEOXGALACTKIN-RXN; BiGG DDGALK; Rhea 16525, 16526, 16527, 16528; also called 2-dehydro-3-deoxygalactonokinase; 2-keto-3-deoxygalactonate kinase (phosphorylating); 2-keto-3-deoxygalactonokinase; 2-oxo-3-deoxygalactonate kinase
ATP + Kanosamine <=> ADP + H+ + Kanosamine 6-phosphate
  ATP:kanosamine 6-phosphotransferase, rxn39734; EC 2.7.1.179; dG'0 -1.9 +/- 0.4 kcal/mol (eQuilibrator); KEGG R06588; MetaCyc RXN-9581; Rhea 35751, 35752, 35753, 35754
FAD + [Protein]-L-threonine <=> AMP + H+ + [Protein]-FMN-L-Threonine
  FAD:protein riboflavin-5'-phosphate transferase, rxn40363; EC 2.7.1.180; KEGG R10613
FAD + Proteins-L-Threonines <=> AMP + H+ + Protein-flavinated-threonines
  unnamed reaction, rxn48468; EC 2.7.1.180; MetaCyc RXN-14461
ATP + alpha-D-Man-(1->2)-alpha-D-Man-(1->2)-alpha-D-Man-(1->3)-alpha-D-Man-(1->3)-[alpha-D-Man-(1->2)-alpha-D-Man-(1->2)-alpha-D-Man-(1->3)-alpha-D-Man-(1->3)]n-alpha-D-Man-(1->3)-alpha-D-Man-(1->3)-alpha-D-GlcNAc-diphospho-ditrans,octacis-undecaprenol <=> ADP + H+ + 3-O-Phospho-alpha-D-Man-(1->2)-alpha-D-Man-(1->2)-alpha-D-Man-(1->3)-alpha-D-Man-(1->3)-[alpha-D-Man-(1->2)-alpha-D-Man-(1->2)-alpha-D-Man-(1->3)-alpha-D-Man-(1->3)]n-alpha-D-Man-(1->3)-alpha-D-Man-(1->3)-alpha-D-GlcNAc-diphospho-ditrans,octacis-undecaprenol
  ATP:alpha-D-Man-(1->2)-alpha-D-Man-(1->2)-alpha-D-Man-(1->3)-alpha-D-Man-(1->3)-[alpha-D-Man-(1->2)-alpha-D-Man-(1->2)-alpha-D-Man-(1->3)-alpha-D-Man-(1->3)]n-alpha-D-Man-(1->3)-alpha-D-Man-(1->3)-alpha-D-GlcNAc-diphospho-ditrans,octacis-undecaprenol 3-phosphotransferase, rxn40403; EC 2.7.1.181; KEGG R10657
ATP + alpha-D-Man-(1->2)-alpha-D-Man-(1->2)-[alpha-D-Man-(1->3)-alpha-D-Man-(1->3)-alpha-D-Man-(1->2)-alpha-D-Man-(1->2)]n-alpha-D-Man-(1->3)-alpha-D-Man-(1->3)-alpha-D-Man-(1->3)-alpha-D-GlcNAc-diphospho-ditrans,octacis-undecaprenol <=> ADP + H+ + 3-O-phospho-alpha-D-Man-(1->2)-alpha-D-Man-(1->2)-alpha-D-Man-(1->3)-alpha-D-Man-(1->3)-[alpha-D-Man-(1->2)-alpha-D-Man-(1->2)-alpha-D-Man-(1->3)-alpha-D-Man-(1->3)]n-alpha-D-Man-(1->3)-alpha-D-Man-(1->3)-alpha-D-GlcNAc-diphospho-ditrans,octacis-undecaprenol
  unnamed reaction, rxn42601; EC 2.7.1.181; MetaCyc RXN-14706
ATP + bGalNAc-13-bGlucNAc-14-Man-R <=> ADP + H+ + bGalNAc-13-bGlucNAc-14-Man6P-R
  unnamed reaction, rxn41211; EC 2.7.1.183; MetaCyc RXN-19397
ATP + 6-deoxy-6-sulfo-D-fructose <=> ADP + H+ + 6-deoxy-6-sulfo-D-fructose 1-phosphate
  unnamed reaction, rxn41748; EC 2.7.1.184; dG'0 -5.2 +/- 1.5 kcal/mol (dGPredictor); MetaCyc RXN-15297; Rhea 40443, 40444, 40445, 40446
ATP + Mevalonic acid <=> ADP + H+ + (R)-mevalonate 3-phosphate
  unnamed reaction, rxn43975; EC 2.7.1.185; MetaCyc RXN-15647; Rhea 42884, 42885, 42886, 42887
ATP + (R)-mevalonate 3-phosphate <=> ADP + 3,5-diphosphomevalonate
  (R)-mevalonate 3-phosphate 5-hosphotransferase, rxn42732; EC 2.7.1.186; MetaCyc RXN-15648; Rhea 42888, 42889, 42890, 42891
ATP + Acarbose <=> ADP + acarbose 7IV-phosphate
  unnamed reaction, rxn42383; EC 2.7.1.187; MetaCyc RXN-16280; Rhea 45124, 45125, 45126, 45127
ATP + 2-epi-5-epi-valiolone <=> ADP + H+ + (2S,3S,4S,5R)-2,3,4,5-tetrahydroxy-5-(phosphooxymethyl)cyclohexanone
  unnamed reaction, rxn46783; EC 2.7.1.188; dG'0 -2.7 +/- 0.4 kcal/mol (eQuilibrator); MetaCyc RXN-16279; Rhea 44364, 44365, 44366, 44367
ATP + 4-5-dihydroxy-2-3-pentanedione <=> ADP + H+ + 4-hydroxy-2,3-pentanedione-5-phosphate
  RXN0-5461.c, rxn26350; EC 2.7.1.189; dG'0 -2.6 +/- 0.4 kcal/mol (eQuilibrator); MetaCyc RXN0-5461; Rhea 15377, 15378, 15379, 15380
GTP + Kanamycin A <=> GDP + H+ + kanamycin A 2''-phosphate
  unnamed reaction, rxn40647; EC 2.7.1.190; dG'0 3.6 +/- 0.6 kcal/mol (eQuilibrator); MetaCyc RXN-16730
H+ [inside] + beta-D-Mannose [outside] + PTSH-PHOSPHORYLATED [inside] <=> Protein-Histidines [inside] + beta-D-mannopyranose 6-phosphate [inside]
  unnamed reaction, rxn40943; EC 2.7.1.191; MetaCyc RXN-15165
H+ [inside] + N-Acetylmuramate [outside] + PTSH-PHOSPHORYLATED [inside] <=> N-Acetyl-beta-muramate 6-phosphate [inside] + Protein-Histidines [inside]
  transport of N-acetyl-D-muramate, rxn41138; EC 2.7.1.192; MetaCyc RXN0-17
H+ [inside] + N-acetyl-alpha-D-glucosamine [outside] + PTSH-PHOSPHORYLATED [inside] <=> Protein-Histidines [inside] + N-acetyl-alpha-D-glucosamine 6-phosphate [inside]
  unnamed reaction, rxn41856; EC 2.7.1.193; MetaCyc RXN-15184
L-Ascorbate [outside] + H+ [inside] + PTSH-PHOSPHORYLATED [inside] <=> L-Ascorbate 6-phosphate [inside] + Protein-Histidines [inside]
  unnamed reaction, rxn44919; EC 2.7.1.194; MetaCyc RXN0-2461
H+ [inside] + alpha-Mannosylglycerate [outside] + PTSH-PHOSPHORYLATED [inside] <=> 2(alpha-D-Mannosyl-6-phosphate)-D-glycerate [inside] + Protein-Histidines [inside]
  unnamed reaction, rxn48132; EC 2.7.1.195; MetaCyc RXN0-2522
H+ [inside] + PTSH-PHOSPHORYLATED [inside] + alpha-chitobiose [outside] <=> Protein-Histidines [inside] + alpha-chitobiose 6'-phosphate [inside]
  unnamed reaction, rxn41321; EC 2.7.1.196; MetaCyc RXN-15181
H+ [inside] + D-Mannitol [outside] + PTSH-PHOSPHORYLATED [inside] <=> D-mannitol, 1-(dihydrogenphosphate) [inside] + Protein-Histidines [inside]
  D-mannitol PTS permease, rxn44889; EC 2.7.1.197; MetaCyc TRANS-RXN-156
H+ [inside] + Sorbitol [outside] + PTSH-PHOSPHORYLATED [inside] <=> D-glucitol 6-phosphate [inside] + Protein-Histidines [inside]
  unnamed reaction, rxn47348; EC 2.7.1.198; MetaCyc TRANS-RXN-169
H+ [inside] + 2-Deoxy-D-glucose [outside] + PTSH-PHOSPHORYLATED [inside] <=> 2-Deoxy-D-glucose 6-phosphate [inside] + Protein-Histidines [inside]
  unnamed reaction, rxn41325; EC 2.7.1.199; MetaCyc TRANS-RXN0-540
H+ [inside] + Dulcose [outside] + PTSH-PHOSPHORYLATED [inside] <=> Galactitol 1-phosphate [inside] + Protein-Histidines [inside]
  unnamed reaction, rxn44152; EC 2.7.1.200; MetaCyc TRANS-RXN-161
H+ [inside] + TRHL [outside] + PTSH-PHOSPHORYLATED [inside] <=> Trehalose 6-phosphate [inside] + Protein-Histidines [inside]
  unnamed reaction, rxn41008; EC 2.7.1.201; MetaCyc TRANS-RXN-168
H+ [inside] + beta-D-fructopyranose [outside] + PTSH-PHOSPHORYLATED [inside] <=> Protein-Histidines [inside] + beta-D-fructopyranose 1-phosphate [inside]
  unnamed reaction, rxn41573; EC 2.7.1.202; MetaCyc RXN-15157
H+ [inside] + Glucosaminate [outside] + PTSH-PHOSPHORYLATED [inside] <=> Protein-Histidines [inside] + 6-Phospho-D-glucosaminate [inside]
  unnamed reaction, rxn43038; EC 2.7.1.203; MetaCyc RXN-14729
H+ [inside] + Galactose [outside] + PTSH-PHOSPHORYLATED [inside] <=> 6-Phospho-D-galactose [inside] + Protein-Histidines [inside]
  unnamed reaction, rxn41428; EC 2.7.1.204; MetaCyc RXN-15169
H+ [inside] + beta-Cellobiose [outside] + PTSH-PHOSPHORYLATED [inside] <=> cellobiose 6-phoshate [inside] + Protein-Histidines [inside]
  unnamed reaction, rxn41253; EC 2.7.1.205; MetaCyc RXN-15161
H+ [inside] + PTSH-PHOSPHORYLATED [inside] + L-sorbofuranose [outside] <=> Protein-Histidines [inside] + L-sorbofuranse-1-phosphate [inside]
  unnamed reaction, rxn42000; EC 2.7.1.206; MetaCyc RXN-15173
H+ [inside] + LACT [outside] + PTSH-PHOSPHORYLATED [inside] <=> Lactose-6-phosphate [inside] + Protein-Histidines [inside]
  unnamed reaction, rxn42399; EC 2.7.1.207; MetaCyc RXN-15085, RXN-15158
H+ [inside] + Maltose [outside] + PTSH-PHOSPHORYLATED [inside] <=> Protein-Histidines [inside] + CPD-15982 [inside]
  unnamed reaction, rxn41216; EC 2.7.1.208; MetaCyc RXN-15092
ATP + L-Erythrulose <=> ADP + H+ + Erythrulose 1-phosphate
  unnamed reaction, rxn40897; EC 2.7.1.209; dG'0 -3.1 +/- 1.5 kcal/mol (dGPredictor); MetaCyc RXN-17765; Rhea 48780, 48781, 48782, 48783
ATP + D-Erythrulose <=> ADP + H+ + D-Erythrulose 4-phosphate
  unnamed reaction, rxn40933; EC 2.7.1.210; dG'0 -3.6 +/- 1.5 kcal/mol (dGPredictor); MetaCyc RXN-17761; Rhea 48768, 48769, 48770, 48771
H+ [inside] + Sucrose [outside] + PTSH-PHOSPHORYLATED [inside] <=> Protein-Histidines [inside] + alpha-D-glucopyranosyl-(1&harr,2)-beta-D-fructofuranoside 6-phosphate [inside]
  sucrose transport, rxn43742; EC 2.7.1.211; MetaCyc SUCROSEPHOSPHO-RXN
ADP + Ribose 1-phosphate <=> AMP + H+ + Ribose 1,5-bisphosphate
  unnamed reaction, rxn41476; EC 2.7.1.212; dG'0 -3.4 +/- 1.5 kcal/mol (dGPredictor); MetaCyc RXN-17337; Rhea 49416, 49417, 49418, 49419
ATP + valienone <=> ADP + H+ + valienone-7-phosphate
  RXN-9144.c, rxn25389; EC 2.7.1.214; dG'0 -2.7 +/- 0.4 kcal/mol (eQuilibrator); MetaCyc RXN-9144; Rhea 49420, 49421, 49422, 49423
ATP + Phycite <=> ADP + H+ + (2R,3S)-4-(phosphonatooxy)butane-1,2,3-triol
  unnamed reaction, rxn41224; EC 2.7.1.215; dG'0 -2.6 +/- 0.4 kcal/mol (eQuilibrator); MetaCyc RXN-17770; Rhea 49624, 49625, 49626, 49627
ATP + 3-dehydro-L-threonate <=> ADP + H+ + (2R)-2-hydroxy-3-oxo-4-(phosphonatooxy)butanoate
  unnamed reaction, rxn44182; EC 2.7.1.217; dG'0 -3.1 +/- 1.5 kcal/mol (dGPredictor); MetaCyc RXN-18594
ATP + (2S,3R)-2,3,4-trihydroxybutanoate <=> ADP + H+ + (2S,3R)-2,3-dihydroxy-4-(phosphonooxy)butanoate
  unnamed reaction, rxn41776; EC 2.7.1.219; dG'0 -3.6 +/- 1.5 kcal/mol (dGPredictor); MetaCyc RXN-18596; Rhea 52388, 52389, 52390, 52391
ATP + (2R,3R)-2,3,4-trihydroxybutanoate <=> ADP + H+ + 4-Phosphoerythronate
  unnamed reaction, rxn45198; EC 2.7.1.220; dG'0 -3.6 +/- 1.5 kcal/mol (dGPredictor); MetaCyc RXN-18597; Rhea 52392, 52393, 52394, 52395
ATP + N-Acetylmuramate <=> ADP + H+ + N-acetylmuramic acid-1-phosphate
  unnamed reaction, rxn44831; EC 2.7.1.221; dG'0 -1.9 +/- 0.4 kcal/mol (eQuilibrator); MetaCyc RXN-18660; Rhea 53720, 53721, 53722, 53723
ATP + 4-hydroxytryptamine <=> ADP + H+ + 4-hydoxytryptamine 4-phosphate
  unnamed reaction, rxn44986; EC 2.7.1.222; MetaCyc RXN-19090; Rhea 55564, 55565, 55566, 55567